Prickle1 mouse PMID:23913870
GO-CAM causal activity model. Organism: Mus musculus.

Activities:
1. activity of Prickle1 [mutant phenotype: PMID 23913870]
   part of: embryonic nail plate morphogenesis [PMID 23913870]
2. activity of Prickle1 [mutant phenotype: PMID 23913870]
   part of: embryonic limb morphogenesis [PMID 23913870]
3. activity of Prickle1 [mutant phenotype: PMID 23913870]
   part of: post-anal tail morphogenesis [PMID 23913870]
4. activity of Prickle1 [mutant phenotype: PMID 23913870]
   part of: apoptotic process [PMID 23913870]
5. activity of Prickle1 [mutant phenotype: PMID 23913870]
   part of: bone mineralization [PMID 23913870]
6. activity of Prickle1 [mutant phenotype: PMID 23913870]
   part of: multicellular organism growth [PMID 23913870]
7. activity of Prickle1 [mutant phenotype: PMID 23913870]
   part of: establishment or maintenance of cell polarity [PMID 23913870]
8. activity of Prickle1 [mutant phenotype: PMID 23913870]
   part of: gene expression [PMID 23913870]
9. activity of Prickle1 [mutant phenotype: PMID 23913870]
   part of: limb development [PMID 23913870]
10. activity of Prickle1 [mutant phenotype: PMID 23913870]
   part of: face morphogenesis [PMID 23913870]
11. activity of Prickle1 [mutant phenotype: PMID 23913870]
   part of: embryonic digit morphogenesis [PMID 23913870]

Gene products: Prickle1